Reaction: 1,2-Dipalmitoyl glycerol + hexadecanoyl-CoA = trihexadecanoylglycerol + CoA
Not balanced or not checked.

The same reaction in each source database:
- SABIO-RK: Palmitoyl-CoA + 1,2-Dipalmitoyl glycerol = Coenzyme A + Tripalmitin

Names: diacylglycerol O-acyltransferase
EC numbers: 2.3.1.20 (diacylglycerol O-acyltransferase)
Source identifiers: SABIO-RK 15557
MetaNetX MNXR194982
